Reaction: NADH + H+ + D-Glucose <-> NAD+ + D-Sorbitol (SABIO-RK)

Bos taurus: aldehyde reductase (EC 1.1.1.21).
  D-Glucose + NADH + H+ => NAD+ + D-Sorbitol; rate law Sequential ordered Bi Bi; recombinant; pH 6.2, 37 °C; concentration(D-Glucose) 0 to 0.08 M, Km(D-Glucose) 0.12 M, Vmax 5e-09 mol s^-1 g^-1, Km(NADH) 0.00164 M
Candida intermedia: aldehyde reductase (EC 1.1.1.21). Source: Multiple forms of xylose reductase in Candida intermedia: comparison of their functional properties using quantitative structure-activity relationships, steady-state kinetic analysis, and pH studies (PMID 14690376).
  H+ + NADH + D-Glucose => NAD+ + D-Sorbitol; rate law Michaelis-Menten; pH 7, 25 °C; concentration(NADH) 0.00022 M, kcat 5.6 s^-1, kcat/Km(D-Glucose) 1.7e+05 M^-1 s^-1, Km(D-Glucose) 3.3e-05 M